Regulated entity: cholesterol
Type: small molecule
Organism: Homo sapiens
Identifier: CHEBI:16113

Curated causal relations that act on it:
- APOA1 (Apolipoprotein A-I) up-regulates cholesterol (small molecule).
  Evidence (PMID 20642861; Homo sapiens): ApoA-I increases cholesterol release in mature human adipocytes.
- DHCR7 (7-dehydrocholesterol reductase) up-regulates the quantity of cholesterol (small molecule) by chemical modification.
  Evidence (PMID 9634533; Homo sapiens): In cholesterol biosynthesis, 7-DHC is converted to cholesterol by the enzyme sterol D7 -reductase. This NADPH-dependent enzyme catalyzes the reduction of the D7 -diene bond in 7-DHC, to form cholesterol.
- cholesta-5,7-dien-3beta-ol (small molecule) up-regulates the quantity of cholesterol (small molecule) as its precursor.
  Evidence (PMID 9634533; Homo sapiens): In cholesterol biosynthesis, 7-DHC is converted to cholesterol by the enzyme sterol D7 -reductase. This NADPH-dependent enzyme catalyzes the reduction of the D7 -diene bond in 7-DHC, to form cholesterol.
- ABCA13 (ATP-binding cassette sub-family A member 13) up-regulates the quantity of cholesterol (small molecule) by relocalization.
  Evidence (PMID 33478937; Homo sapiens): ATP-binding cassette subfamily A member 13 (ABCA13) is predicted to be the largest ABC protein, consisting of 5058 amino acids and a long N-terminal region. Mutations in the ABCA13 gene were reported to increase the susceptibility to schizophrenia, bipolar disorder, and major depression.Here, we examined the biochemical activity of ABCA13 using HEK293 cells transfected with mouse ABCA13. The expression of ABCA13 induced the internalization of cholesterol and gangliosides from the plasma membrane to intracellular vesicles. These findings suggest that ABCA13 accelerates cholesterol internalization by endocytic retrograde transport in neurons and that loss of this function is associated with the pathophysiology of psychiatric disorders.
- OSBP2 (Oxysterol-binding protein 2) up-regulates the quantity of cholesterol (small molecule) by relocalization.
  Evidence (PMID 30925160): CK1a1, JNK1 and CDK1 had the highest site-specific activity for ORP4L, while CDK1, GSK3a, CK1a1 and GSK3b showed the highest specificity for the site when corrected for background activity with ORP4L-S4A. Because of the complexity of the serine/proline-rich site, we did not determine which serine(s) in ORP4L were phosphorylated by candidate kinases. We conclude that phosphorylation of a unique serine/proline motif in the ORD induces a conformation change in ORP4L that enhances interaction with vimentin and cholesterol extraction from membranes.
- STAR (Steroidogenic acute regulatory protein, mitochondrial) up-regulates the quantity of cholesterol (small molecule) by relocalization.
  Evidence (PMID 17579211): StAR transfers cholesterol from the outer to the inner mitochondrial membranes, where the enzyme complex of cholesterol side chain cleavage cytochrome P450 (P450scc) converts it to the first steroid, pregnenolone
- V-ATPase (complex: ATP6V0A2, ATP6V1C1, ATP6V1F, ATP6V1A, ATP6V1E2, RNASEK, ATP6V0C, ATP6V1D, ATP6V1G2, ATP6V1H, ATP6V1B1, ATP6V0D2, ATP6V0E1, ATP6V0B, ATP6AP1, TCIRG1, ATP6AP2) up-regulates the quantity of cholesterol (small molecule) by relocalization.
  Evidence (PMID 31827278; Homo sapiens, pancreatic cancer cell): Accumulation of V-ATPase at the plasma membrane is necessary for the cholesterol-dependent plasma-membrane association of RAC1, a prerequisite for the stimulation of membrane ruffling and macropinocytosis. In line with these observations, immunohistochemical staining of V-ATPase in human pancreatic ductal adenocarcinoma (PDAC) specimens revealed prominent staining at the cell periphery in neoplastic lesions, in con- trast to the predominantly cytoplasmic staining observed in adjacent normal tissues (Fig. 2e). Thus, mutant RAS-dependent plasma mem- brane V-ATPase displayed preferential accumulation in membrane ruffles, consistent with patterns observed in invasive breast, melanoma and pancreatic cancer cells
- CYP11A1 (Cholesterol side-chain cleavage enzyme, mitochondrial) down-regulates the quantity of cholesterol (small molecule) by chemical modification.
  Evidence (PMID 33117906; Homo sapiens, zona glomerulosa): The steroidogenic acute regulatory protein (StAR) assists in the transport of cholesterol from the cytosol to the inner mitochondria membrane to be converted into pregnenolone using the P450 side-chain cleavage (P450scc) enzyme.